Regulon: TPP regulon
Species: Methylophilales bacterium HTCC2181
Database: RegPrecise 3
Biological process: Thiamine biosynthesis
Effector: Thiamine pyrophosphate
Regulator family: RF00059
Regulog: TPP - Various betaproteobacteria
Regulator type: RNA regulatory element
Size: 1 genes in 1 operons
Method: comparative genomics reconstruction; positions are relative to the first gene's start codon

Regulated operons:
- thiC. Element: CCTACTGCTAGGGGT... at -132 (score 64.1). Genes: thiC (MB2181_01330): Thiamin biosynthesis protein ThiC.
